an (11Z)-eicosenoyl-containing glycerolipid + 2 Fe(II)-[cytochrome b5] + O2 + 2 H(+) = a (8Z,11Z)-eicosadienoyl-containing glycerolipid + 2 Fe(III)-[cytochrome b5] + 2 H2O
Rhea reaction RHEA:67660

Participants:
- an (11Z)-eicosenoyl-containing glycerolipid [(11Z)-icosenoyl-containing glycerolipid]: CHEBI:172956; formula C20H37OR, charge 0; SMILES *C(=O)CCCCCCCCC/C=C\CCCCCCCC
- O2 [dioxygen]: CHEBI:15379; formula O2, charge 0; SMILES O=O
- 2 x Fe(II)-[cytochrome b5]: GENERIC:10438; reactive part Fe(2+) (CHEBI:29033)
- 2 x H(+) [hydron]: CHEBI:15378; formula H, charge 1; SMILES [H+]
- a (8Z,11Z)-eicosadienoyl-containing glycerolipid [(8Z,11Z)-icosadienoyl-containing glycerolipid]: CHEBI:172957; formula C20H35OR, charge 0; SMILES *C(=O)CCCCCC/C=C\C/C=C\CCCCCCCC
- 2 x Fe(III)-[cytochrome b5]: GENERIC:10439; reactive part Fe(3+) (CHEBI:29034)
- 2 x H2O [water]: CHEBI:15377; formula H2O, charge 0; SMILES O
Reaction SMILES (left to right): *C(=O)CCCCCCCCC/C=C\CCCCCCCC.[Fe+2].[Fe+2].O=O.[H+].[H+]>>*C(=O)CCCCCC/C=C\C/C=C\CCCCCCCC.[Fe+3].[Fe+3].[H]O[H].[H]O[H]
Status: approved, chemically balanced.

Enzymes curated in Swiss-Prot (1 proteins, 1 organisms):
- Euglena gracilis: efd1, Delta(8)-fatty-acid desaturase (Q9SWQ9; physiological direction left-to-right; curator inference; PMID:10328826)

Literature: PMID:10328826
